A KEGG ortholog group

[Pathways]
* Pathogenic Escherichia coli infection (map05130)

[Modules]
* EHEC/EPEC pathogenicity signature, T3SS and effectors (M00542)

[Networks]
* Pathogenic Escherichia coli (nt06180)
* Escherichia EspH to LPA-GNA12/13-RhoA signaling pathway (N01088)

Name of this ortholog: LEE-encoded effector EspH
KEGG ortholog K12788
Symbol: espH

[References]
* Garmendia J et al. Enteropathogenic and enterohemorrhagic Escherichia coli infections: translocation, translocation, translocation. Infect Immun 73:2573-85 (2005) doi:10.1128/IAI.73.5.2573-2585.2005
* Wong AR et al. The interplay between the Escherichia coli Rho guanine nucleotide exchange factor effectors and the mammalian RhoGEF inhibitor EspH. MBio 3:e00250-11 (2012) doi:10.1128/mBio.00250-11
